TIAM2 (Homo sapiens): relations recorded in NCI Pathway Interaction Database
These relations were computed from reaction records, so a cited paper may support only one of the underlying steps.

TIAM2 changes the state of RAC1 [PMID 7479768, 7721814, 7753201, 7980444, 8276860, 8297393 and 161 more].